A KEGG ortholog group

Reactions catalysed
- 5-Hydroxyisourate + H2O <=> 5-Hydroxy-2-oxo-4-ureido-2,5-dihydro-1H-imidazole-5-carboxylate (R06601)

Pathways
- Purine metabolism (map00230)
- Metabolic pathways (map01100)
- Microbial metabolism in diverse environments (map01120)

Functional classification
- Enzymes > 3. Hydrolases > 3.5  Acting on carbon-nitrogen bonds, other than peptide bonds > 3.5.2  In cyclic amides > 3.5.2.17  this ortholog

The ortholog described above: hydroxyisourate hydrolase
KEGG ortholog K19964
Symbol: HIUH
EC: 3.5.2.17

Cross-references
- GO: 0033971

References
- Raychaudhuri A and Tipton PA. Cloning and expression of the gene for soybean hydroxyisourate hydrolase. Localization and implications for function and mechanism. Plant Physiol 130:2061-8 (2002) doi:10.1104/pp.011049
- Sarma AD et al. Identification and purification of hydroxyisourate hydrolase, a novel ureide-metabolizing enzyme. J Biol Chem 274:33863-5 (1999) doi:10.1074/jbc.274.48.33863
